MNXR175484: L-glutaminyl-peptide gamma-glutamyltransferase (cyclizing)

Reaction: NH4(+) (MNXM729302) + 5-OXOPROLYL-PEPTIDE (MNXM738159) = Glutaminyl-Peptides (MNXM97907)
Not balanced or not checked.
Compounds:
- NH4(+) (MNXM729302; chebi:28938), H4N, charge 1, SMILES [H][N+]([H])([H])[H]
- 5-OXOPROLYL-PEPTIDE (MNXM738159; seedM:cpd22155)
- Glutaminyl-Peptides (MNXM97907; seedM:cpd27179)
EC numbers: 2.3.2.5 (glutaminyl-peptide cyclotransferase)

The same reaction in each source database:
- ModelSEED rxn19837 (L-glutaminyl-peptide gamma-glutamyltransferase (cyclizing); GLUTAMINYL-PEPTIDE-CYCLOTRANSFERASE-RXN.c; glutaminyl cyclase; glutaminyl-peptide cyclotransferase; glutaminyl-tRNA cyclotransferase; glutaminyl-transfer ribonucleate cyclotransferase): Glutaminyl-Peptides = NH3 + H+ + 5-OXOPROLYL-PEPTIDE
